An enzyme class
Reactions measured:
- Maleate <-> Fumarate

EC 5.2.1.1, maleate isomerase (SABIO-RK enzyme)
Other names: maleate cis-trans-isomerase
Class: Isomerases > Cis-trans-isomerases > cis-trans-Isomerases